pth2 (ZFIN:ZDB-GENE-041102-1)
Organism: Danio rerio
Type: Gene Ontology causal activity model

Annotated activities:
- pth2 acts causally upstream of or within adenylate cyclase-activating G protein-coupled receptor signaling pathway [direct assay: PMID 15297442]
- pth2 has receptor ligand activity [direct assay: PMID 15297442]